MNXR169034: reaction in the MetaNetX namespace

Reaction: reduced [NADPH--hemoprotein reductase] (MNXM1090405) + estrone (MNXM734122) + O2 (MNXM735438) = oxidized [NADPH--hemoprotein reductase] (MNXM1090406) + 6alpha-hydroxyestrone (MNXM151513) + H2O (WATER)
Not balanced or not checked.
Compounds:
- reduced [NADPH--hemoprotein reductase] (MNXM1090405; rheaG:11964)
- estrone (MNXM734122; chebi:17263), C18H22O2, charge 0, SMILES C[C@]12CC[C@@H]3C4=C(C=C(O)C=C4)CC[C@H]3[C@@H]1CCC2=O
- O2 (MNXM735438; chebi:15379), O2, charge 0, SMILES O=O
- oxidized [NADPH--hemoprotein reductase] (MNXM1090406; rheaG:11965)
- 6alpha-hydroxyestrone (MNXM151513; chebi:87605), C18H22O3, charge 0, SMILES C[C@]12CC[C@@H]3C4=C(C=C(O)C=C4)[C@@H](O)C[C@H]3[C@@H]1CCC2=O
- H2O (WATER; mnx:WATER), H2O, charge 0, SMILES [H]O[H]

The same reaction in each source database:
- Rhea 47308: estrone + reduced [NADPH--hemoprotein reductase] + O2 = 6alpha-hydroxyestrone + oxidized [NADPH--hemoprotein reductase] + H2O + H(+)
